One subsystem of Genome-scale metabolic model of Staphylococcus epidermidis ATCC 12228 (BioModels MODEL2012220002), a genome-scale metabolic model of Staphylococcus epidermidis ATCC 12228: 65 reactions and 79 genes.

- Coenzyme A + Nicotinamide adenine dinucleotide + R Acetoin -> Acetaldehyde + Acetyl-CoA + H+ + Nicotinamide adenine dinucleotide - reduced in the cytosol. Acetoin dehydrogenase, encoded by NP_763809.1 and NP_763810.1 and NP_763811.1 and NP_763920.1. MetaNetX MNXR95420.
- 2 Acetyl-CoA <-> Acetoacetyl-CoA + Coenzyme A in the cytosol. Acetyl-CoA C-acetyltransferase (EC 2.3.1.9), encoded by NP_763901.1 or NP_765939.1. Rhea 21036, 21037; KEGG R00238; MetaNetX MNXR95194, MNXR341.
- Acetyl-CoA + Butanoyl-CoA <-> 3-Oxohexanoyl-CoA + Coenzyme A in the cytosol. Acetyl-CoA C-acyltransferase (butanoyl-CoA) (r) (EC 2.3.1.16, 2.3.1.9), encoded by NP_763901.1 or NP_765939.1. Rhea 31111, 31112; KEGG R01177; MetaNetX MNXR95196, MNXR343.
- Acetyl-CoA + Hexanoyl-CoA (n-C6:0CoA) <-> 3-Oxooctanoyl-CoA + Coenzyme A in the cytosol. Acetyl-CoA C-acyltransferase (hexanoyl-CoA) (r) (EC 2.3.1.9), encoded by NP_763901.1. Rhea 31203, 31204; KEGG R04747; MetaNetX MNXR95197, MNXR344.
- Acetyl-CoA + Octanoyl-CoA (n-C8:0CoA) <-> 3-Oxodecanoyl-CoA + Coenzyme A in the cytosol. Acetyl-CoA C-acyltransferase (octanoyl-CoA) (r) (EC 2.3.1.16, 2.3.1.9), encoded by NP_763901.1. Rhea 31087, 31088; KEGG R03778; MetaNetX MNXR95198, MNXR345.
- Acetyl-CoA + Decanoyl-CoA (n-C10:0CoA) <-> 3-Oxododecanoyl-CoA + Coenzyme A in the cytosol. Acetyl-CoA C-acyltransferase (decanoyl-CoA) (r) (EC 2.3.1.9), encoded by NP_763901.1. Rhea 31183, 31184; KEGG R04742; MetaNetX MNXR95199, MNXR346.
- Acetyl-CoA + Dodecanoyl-CoA (n-C12:0CoA) <-> 3-Oxotetradecanoyl-CoA + Coenzyme A in the cytosol. Acetyl-CoA C-acyltransferase (dodecanoyl-CoA) (r) (EC 2.3.1.16, 2.3.1.9), encoded by NP_763901.1. Rhea 31091, 31092; KEGG R03858; MetaNetX MNXR95201, MNXR347.
- Acetyl-CoA + Tetradecanoyl-CoA (n-C14:0CoA) <-> 3-Oxohexadecanoyl-CoA + Coenzyme A in the cytosol. Acetyl-CoA C-acyltransferase (tetradecanoyl-CoA) (r) (EC 2.3.1.155, 2.3.1.16, 2.3.1.9), encoded by NP_763901.1. Rhea 18161, 18162; KEGG R03991; MetaNetX MNXR95203, MNXR348.
- Acetyl-CoA + ATP + Bicarbonate -> ADP + H+ + Malonyl-CoA + Phosphate in the cytosol. Acetyl-CoA carboxylase (EC 6.4.1.2), encoded by (NP_764762.1 and NP_764763.1 and NP_764930.1 and NP_764931.1) or (NP_764762.1 and NP_764844.1 and NP_764930.1 and NP_764931.1) or (NP_764763.1 and NP_764843.1 and NP_764930.1 and NP_764931.1) or (NP_764843.1 and NP_764844.1 and NP_764930.1 and NP_764931.1). Rhea 11308, 11309; KEGG R00742; MetaNetX MNXR95219, MNXR358.
- Acetyl-CoA + H2O + Oxaloacetate -> Citrate + Coenzyme A + H+ in the cytosol. Citrate synthase (EC 2.3.3.1, 2.3.3.16, 2.3.3.3), encoded by NP_764926.1. Rhea 16845, 16846; KEGG R00351; MetaNetX MNXR96920, MNXR1298.
- Citrate <-> Isocitrate in the cytosol. Aconitate hydratase (EC 4.2.1.3), encoded by NP_764587.1. Rhea 10336, 10337; KEGG R01324; MetaNetX MNXR95384, MNXR30608.
- Isocitrate + Nicotinamide adenine dinucleotide phosphate <-> 2-Oxoglutarate + CO2 + Nicotinamide adenine dinucleotide phosphate - reduced in the cytosol. Isocitrate dehydrogenase (NADP) (EC 1.1.1.42), encoded by NP_764925.1. Rhea 19629, 19630; KEGG R00267; MetaNetX MNXR100781, MNXR31729.
- 2-Oxoglutarate + H+ + Lipoamide <-> CO2 + S Succinyldihydrolipoamide in the cytosol. Oxoglutarate dehydrogenase (lipoamide) (EC 1.2.4.2), encoded by NP_764652.1. MetaNetX MNXR95657, MNXR68326.
- Coenzyme A + S Succinyldihydrolipoamide -> Succinyl-CoA + Dihydrolipoamide in the cytosol. Oxoglutarate dehydrogenase (dihydrolipoamide S-succinyltransferase) (EC 2.3.1.61), encoded by NP_764651.1. MetaNetX MNXR95656, MNXR68327.
- Nicotinamide adenine dinucleotide + Dihydrolipoamide -> H+ + Nicotinamide adenine dinucleotide - reduced + Lipoamide in the cytosol. Pyruvate dehydrogenase (dihydrolipoamide dehydrogenase) reversible (EC 1.8.1.-, 1.8.1.4), encoded by NP_764349.1 or NP_764754.1. Rhea 33059, 33060; KEGG R01698; MetaNetX MNXR100066, MNXR55548.
- ATP + Coenzyme A + Succinate <-> ADP + Phosphate + Succinyl-CoA in the cytosol. Succinyl-CoA synthetase (ADP-forming) (EC 6.2.1.5), encoded by NP_764478.1 and NP_764479.1. Rhea 17661, 17662; KEGG R00405; MetaNetX MNXR104635, MNXR4958.
- 2-Oxoglutarate + Coenzyme A + Oxidized ferredoxin -> H+ + CO2 + Succinyl-CoA + Reduced ferredoxin in the cytosol. 2-oxoglutarate synthase (rev) (EC 1.2.7.3), encoded by NP_764522.1 and NP_764523.1. MetaNetX MNXR102196, MNXR83530.
- Acetyl-CoA + Phosphate <-> Acetyl phosphate + Coenzyme A in the cytosol. Phosphotransacetylase (EC 2.3.1.8), encoded by NP_763914.1. Rhea 19521, 19522; KEGG R00230; MetaNetX MNXR103319, MNXR4502.
- Acetate + ATP <-> Acetyl phosphate + ADP in the cytosol. Acetate kinase (EC 2.7.2.1, 2.7.2.15), encoded by NP_764942.1. Rhea 11352, 11353; KEGG R00315; MetaNetX MNXR95269, MNXR390.
- Formaldehyde + H+ + Nicotinamide adenine dinucleotide - reduced -> Methanol + Nicotinamide adenine dinucleotide in the cytosol. Alcohol dehydrogenase (methanol) (EC 1.1.1.244), encoded by NP_764571.1. Rhea 19401, 19402; KEGG R00605; MetaNetX MNXR95708, MNXR640.
- ATP + CO2 + Ammonium <-> ADP + Carbamoyl phosphate + 2 H+ in the cytosol. Carbamate kinase (EC 2.7.2.2), encoded by NP_763783.1. Rhea 10152, 10153; KEGG R00150; MetaNetX MNXR96482, MNXR81878.
- O-Acetyl-L-serine + Hydrogen sulfide -> Acetate + L-Cysteine in the cytosol. Cysteine synthase (EC 2.5.1.47, 2.5.1.65), encoded by NP_765825.1 or NP_765879.1. Rhea 14829, 14830; KEGG R00897; MetaNetX MNXR97007, MNXR30965.
- Acetate + ATP + Coenzyme A -> Acetyl-CoA + AMP + Diphosphate in the cytosol. Acetyl-CoA synthetase (EC 6.2.1.1), encoded by NP_765716.1. Rhea 23176, 23177; KEGG R00235; MetaNetX MNXR95413, MNXR453.
- D-Glycerate 2-phosphate <-> H2O + Phosphoenolpyruvate in the cytosol. Enolase (EC 4.2.1.11), encoded by NP_764116.1. Rhea 10164, 10165; KEGG R00658; MetaNetX MNXR97932, MNXR1898.
- ADP + H+ + Phosphoenolpyruvate -> ATP + Pyruvate in the cytosol. Pyruvate kinase (EC 2.7.1.40), encoded by NP_764928.1. Rhea 18157, 18158; KEGG R00200; MetaNetX MNXR103371, MNXR4545.
- Coenzyme A + Nicotinamide adenine dinucleotide + Pyruvate -> Acetyl-CoA + CO2 + Nicotinamide adenine dinucleotide - reduced in the cytosol. Pyruvate dehydrogenase (EC 1.2.1.-, 1.2.1.51, 1.2.4.1, 1.8.1.4, 2.3.1.12), encoded by (NP_763632.1 and NP_764346.1) or (NP_764347.1 and NP_764348.1 and NP_764349.1). Rhea 28042, 28043; KEGG R00209; MetaNetX MNXR102425, MNXR4132.
- ATP + Phosphate + Pyruvate -> AMP + H+ + Phosphoenolpyruvate + Diphosphate in the cytosol. Pyruvate,phosphate dikinase. (EC 2.7.9.1), encoded by NP_765715.1. Rhea 10756, 10757; KEGG R00206; MetaNetX MNXR103107, MNXR4389.
- D-Fructose 1,6-bisphosphate <-> Dihydroxyacetone phosphate + Glyceraldehyde 3-phosphate in the cytosol. Fructose-bisphosphate aldolase (EC 4.1.2.13), encoded by NP_765278.1 or NP_765711.1. Rhea 14729, 14730; KEGG R01068; MetaNetX MNXR99459, MNXR13125.
- Dihydroxyacetone phosphate <-> Glyceraldehyde 3-phosphate in the cytosol. Triose-phosphate isomerase (EC 5.3.1.1), encoded by NP_764114.1. Rhea 18585, 18586; KEGG R01015; MetaNetX MNXR104918, MNXR51088.
- Glyceraldehyde 3-phosphate + Nicotinamide adenine dinucleotide + Phosphate <-> 3-Phospho-D-glyceroyl phosphate + H+ + Nicotinamide adenine dinucleotide - reduced in the cytosol. Glyceraldehyde-3-phosphate dehydrogenase (EC 1.2.1.12, 1.2.1.59), encoded by NP_764112.1 or NP_764916.1. Rhea 10300, 10301; KEGG R01061; MetaNetX MNXR100040, MNXR50924.
- 3-Phospho-D-glycerate + ATP <-> 3-Phospho-D-glyceroyl phosphate + ADP in the cytosol. Phosphoglycerate kinase (EC 2.7.2.3), encoded by NP_764113.1. Rhea 14801, 14802; KEGG R01512; MetaNetX MNXR102538, MNXR4189.
- Glyceraldehyde 3-phosphate + Sedoheptulose 7-phosphate <-> D-Erythrose 4-phosphate + D-Fructose 6-phosphate in the cytosol. Transaldolase (EC 2.2.1.2), encoded by NP_765004.1. Rhea 17053, 17054; KEGG R01827, R08575; MetaNetX MNXR104715, MNXR84303.
- D-Erythrose 4-phosphate + D-Xylulose 5-phosphate <-> D-Fructose 6-phosphate + Glyceraldehyde 3-phosphate in the cytosol. Transketolase (EC 2.2.1.1), encoded by NP_764580.1. Rhea 27626, 27627; KEGG R01830, R01067; MetaNetX MNXR104869, MNXR84331.
- D-Glucose 6-phosphate <-> D-Fructose 6-phosphate in the cytosol. Glucose-6-phosphate isomerase (EC 5.3.1.9), encoded by NP_764213.1. KEGG R00771; MetaNetX MNXR102535, MNXR83637.
- Alpha-D-Ribose 5-phosphate + D-Xylulose 5-phosphate <-> Glyceraldehyde 3-phosphate + Sedoheptulose 7-phosphate in the cytosol. Transketolase (EC 2.2.1.1), encoded by NP_764580.1. MetaNetX MNXR104868, MNXR69977.
- ATP + Formate + 5,6,7,8-Tetrahydrofolate -> 10-Formyltetrahydrofolate + ADP + Phosphate in the cytosol. Formate-tetrahydrofolate ligase (EC 6.3.4.3), encoded by NP_764316.1. Rhea 20221, 20222; KEGG R00943; MetaNetX MNXR99672, MNXR2319.
- 10-Formyltetrahydrofolate + H+ -> H2O + 5,10-Methenyltetrahydrofolate in the cytosol. Methenyltetrahydrofolate cyclohydrolase (EC 1.5.1.15, 3.5.4.9), encoded by NP_764963.1. Rhea 23700, 23701; KEGG R01655; MetaNetX MNXR101748, MNXR3641.
- 5,10-Methylenetetrahydrofolate + Nicotinamide adenine dinucleotide phosphate <-> 5,10-Methenyltetrahydrofolate + Nicotinamide adenine dinucleotide phosphate - reduced in the cytosol. Methylenetetrahydrofolate dehydrogenase (NADP) (EC 1.5.1.5), encoded by NP_764316.1. Rhea 22812, 22813; KEGG R01220; MetaNetX MNXR101749, MNXR3642.
- L-Serine + 5,6,7,8-Tetrahydrofolate <-> Glycine + H2O + 5,10-Methylenetetrahydrofolate in the cytosol. Glycine hydroxymethyltransferase, reversible (EC 2.1.2.1), encoded by NP_765265.1. Rhea 15481, 15482; KEGG R00945; MetaNetX MNXR100142, MNXR2619.
- Glycine + H+ + Lipoylprotein S2X -> CO2 + S Aminomethyldihydrolipoylprotein CH6NS2X in the cytosol. Glycine-cleavage complex (EC 1.4.4.2), encoded by NP_764775.1 and NP_764776.1. KEGG R03425; MetaNetX MNXR100067, MNXR55549.
- 5,6,7,8-Tetrahydrofolate + S Aminomethyldihydrolipoylprotein CH6NS2X -> 5,10-Methylenetetrahydrofolate + Ammonium + Dihydrolipolprotein H2S2X in the cytosol. Glycine cleavage complex (EC 2.1.2.10), encoded by NP_764151.1 and NP_764777.1. KEGG R04125; MetaNetX MNXR100068, MNXR82977.
- Nicotinamide adenine dinucleotide + Dihydrolipolprotein H2S2X -> H+ + Nicotinamide adenine dinucleotide - reduced + Lipoylprotein S2X in the cytosol. Glycine-cleavage complex (EC 1.8.1.4), encoded by NP_764349.1 or NP_764754.1. KEGG R03815; MetaNetX MNXR100069, MNXR2572.
- Glycine + Nicotinamide adenine dinucleotide + 5,6,7,8-Tetrahydrofolate -> CO2 + 5,10-Methylenetetrahydrofolate + Nicotinamide adenine dinucleotide - reduced + Ammonium in the cytosol. Glycine Cleavage System (EC 1.8.1.4, 2.1.2.10, 1.4.4.2), encoded by NP_764777.1. Rhea 27761, 27760; KEGG R01221; MetaNetX MNXR100330.
- ATP + D-Gluconate -> 6-Phospho-D-gluconate + ADP + H+ in the cytosol. Gluconokinase (EC 2.7.1.12), encoded by NP_765600.1. Rhea 19433, 19434; KEGG R01737; MetaNetX MNXR100390, MNXR2794.
- 6-Phospho-D-gluconate + Nicotinamide adenine dinucleotide phosphate -> CO2 + Nicotinamide adenine dinucleotide phosphate - reduced + D-Ribulose 5-phosphate in the cytosol. Phosphogluconate dehydrogenase (EC 1.1.1.351, 1.1.1.44), encoded by NP_764747.1. Rhea 10116, 10117; KEGG R01528; MetaNetX MNXR100389, MNXR2793.
- D-Ribulose 5-phosphate <-> D-Xylulose 5-phosphate in the cytosol. Ribulose 5-phosphate 3-epimerase (EC 5.1.3.1), encoded by NP_764452.1. Rhea 13677, 13678; KEGG R01529; MetaNetX MNXR104083, MNXR4653.
- Alpha-D-Ribose 5-phosphate <-> D-Ribulose 5-phosphate in the cytosol. Ribose-5-phosphate isomerase (EC 5.3.1.6), encoded by NP_765466.1. MetaNetX MNXR104084, MNXR69867.
- ATP + D-Glucose -> ADP + D-Glucose 6-phosphate + H+ in the cytosol. Hexokinase (D-glucose:ATP) (EC 2.7.1.1, 2.7.1.2), encoded by NP_764788.1. Rhea 17825, 17826; KEGG R00299; MetaNetX MNXR100612, MNXR69234.
- D-Glucose 6-phosphate + Nicotinamide adenine dinucleotide phosphate <-> 6-phospho-D-glucono-1,5-lactone + H+ + Nicotinamide adenine dinucleotide phosphate - reduced in the cytosol. Glucose 6-phosphate dehydrogenase (EC 1.1.1.363, 1.1.1.49), encoded by NP_764743.1. Rhea 15841, 15842; KEGG R00835; MetaNetX MNXR99907, MNXR69082.
- 6-phospho-D-glucono-1,5-lactone + H2O -> 6-Phospho-D-gluconate + H+ in the cytosol. 6-phosphogluconolactonase (EC 3.1.1.31), encoded by NP_765159.1. Rhea 12556, 12557; KEGG R02035; MetaNetX MNXR102539, MNXR4190.
- D-Glycerate 2-phosphate <-> 3-Phospho-D-glycerate in the cytosol. Phosphoglycerate mutase (EC 5.4.2.1, 5.4.2.11, 5.4.2.12), encoded by NP_764115.1 or NP_764142.1 or NP_765550.1 or NP_765701.1 or NP_765919.1. Rhea 15901, 15902; KEGG R01518; MetaNetX MNXR102547, MNXR4195.
- 3-Phospho-D-glycerate + Nicotinamide adenine dinucleotide -> 3-Phosphohydroxypyruvate + H+ + Nicotinamide adenine dinucleotide - reduced in the cytosol. Phosphoglycerate dehydrogenase (EC 1.1.1.95), encoded by NP_764956.1 or NP_765101.1. Rhea 12641, 12642; KEGG R01513; MetaNetX MNXR102527, MNXR4184.
- ATP + Alpha-D-Ribose 5-phosphate <-> AMP + H+ + 5-Phospho-alpha-D-ribose 1-diphosphate in the cytosol. Phosphoribosylpyrophosphate synthetase (EC 2.7.6.1), encoded by NP_765838.1. MetaNetX MNXR103215, MNXR69797.
- L-Serine -> Ammonium + Pyruvate in the cytosol. L-serine deaminase (EC 4.3.1.15, 4.3.1.17, 4.3.1.19), encoded by NP_765635.1 and NP_765636.1. Rhea 19169, 19170; KEGG R00220, R00223; MetaNetX MNXR104339, MNXR84190.
- Flavin adenine dinucleotide oxidized + Succinate <-> Flavin adenine dinucleotide reduced + Fumarate in the cytosol. Succinate dehydrogenase (EC 1.3.5.1), encoded by NP_764395.1 and NP_764396.1 and NP_764397.1. Rhea 30343, 30344; KEGG R00408; MetaNetX MNXR99636, MNXR82874.
- Fumarate + H2O <-> L-Malate in the cytosol. Fumarase (EC 4.2.1.2), encoded by NP_765087.1. Rhea 12460, 12461; KEGG R01082; MetaNetX MNXR99705, MNXR2338.
- L-Malate + Menaquinone 8 -> Menaquinol 8 + Oxaloacetate in the cytosol. Malate dehydrogenase (menaquinone 8 as acceptor), encoded by NP_765713.1. Rhea 29087, 29088; MetaNetX MNXR101441, MNXR26688.
- ATP + Oxaloacetate -> ADP + CO2 + Phosphoenolpyruvate in the cytosol. Phosphoenolpyruvate carboxykinase (EC 4.1.1.49), encoded by NP_765014.1. Rhea 18617, 18618; KEGG R00341; MetaNetX MNXR103099, MNXR4383.
- L-Malate + Nicotinamide adenine dinucleotide -> CO2 + Nicotinamide adenine dinucleotide - reduced + Pyruvate in the cytosol. Malic enzyme (NAD) (EC 1.1.1.38, 1.1.1.39), encoded by NP_764932.1. Rhea 12653, 12654; KEGG R00214; MetaNetX MNXR101446, MNXR3470.
- L-Malate + O2 -> Hydrogen peroxide + Oxaloacetate in the cytosol. Malate oxidase (EC 1.1.5.4), encoded by NP_763712.1 or NP_763821.1. Rhea 10515, 10513; KEGG R00360; MetaNetX MNXR101715.
- Flavin adenine dinucleotide oxidized + L-Malate -> Flavin adenine dinucleotide reduced + Oxaloacetate in the cytosol. (S)-Malate:(acceptor) oxidoreductase (EC 1.1.5.4), encoded by NP_763821.1. Rhea 31294, 31293; KEGG R01257; MetaNetX MNXR97508.
- Flavin adenine dinucleotide reduced + Ubiquinone-8 -> Flavin adenine dinucleotide oxidized + Ubiquinol-8 in the cytosol. Succinate dehyrdogenase, encoded by NP_764395.1 and NP_764396.1 and NP_764397.1. MetaNetX MNXR104630, MNXR84240.
- 2 Hydrogen peroxide -> 2 H2O + O2 in the cytosol. Catalase (EC 1.11.1.21, 1.11.1.6), encoded by NP_764571.1. Rhea 20309, 20310; KEGG R00009; MetaNetX MNXR96455.
- Phosphate + Propanoyl-CoA <-> Propanoyl phosphate + Coenzyme A in the cytosol. Phosphate acetyltransferase (EC 2.3.1.8, 2.3.1.222), encoded by NP_763914.1. Rhea 28046, 28047; KEGG R00921; MetaNetX MNXR102416.
- 5-Formyltetrahydrofolate + H+ -> H2O + 5,10-Methenyltetrahydrofolate in the cytosol. Aminomethyltransferase (EC 2.1.2.10), encoded by NP_764777.1. Rhea 34770, 34768; KEGG R02300; MetaNetX MNXR99614.

Genes: NP_763901.1, NP_765939.1, NP_764762.1, NP_764763.1, NP_764930.1, NP_764931.1, NP_764844.1, NP_764843.1, NP_764942.1, NP_764587.1, NP_765716.1, NP_763809.1, NP_763810.1, NP_763811.1, NP_763920.1, NP_764652.1, NP_764651.1, NP_764571.1, NP_763783.1, NP_764926.1, NP_765825.1, NP_765879.1, NP_764116.1, NP_765278.1, NP_765711.1, NP_764316.1, NP_765087.1, NP_764743.1, NP_764112.1, NP_764916.1, NP_764775.1, NP_764776.1, NP_764151.1, NP_764777.1, NP_764349.1, NP_764754.1, NP_765265.1, NP_764747.1, NP_765600.1, NP_764788.1, NP_764925.1, NP_765713.1, NP_764932.1, NP_764963.1, NP_764522.1, NP_764523.1, NP_763632.1, NP_764346.1, NP_764347.1, NP_764348.1, NP_764956.1, NP_765101.1, NP_764213.1, NP_764113.1, NP_765159.1, NP_764115.1, NP_764142.1, NP_765550.1, NP_765701.1, NP_765919.1, NP_765014.1, NP_765715.1, NP_765838.1, NP_763914.1, NP_764928.1, NP_764452.1, NP_765466.1, NP_765635.1, NP_765636.1, NP_764395.1, NP_764396.1, NP_764397.1, NP_764478.1, NP_764479.1, NP_765004.1, NP_764580.1, NP_764114.1, NP_763712.1, NP_763821.1

Subsystem: sep01200